Source: MiMeDB, the Microbial Metabolites Database

Reactions (main precursor => main product)
CL(15:0/15:1(9Z)/18:0/24:1(11Z)) => 2-MLCL(15:0/0:0/18:0/24:1(11Z)); enzyme: Cardiolipin-specific deacylase 1, mitochondrial; found in 2 microbes, among them Saccharomyces cerevisiae, Schizosaccharomyces pombe; source RHEA
CL(15:0/15:1(9Z)/18:0/24:1(9Z)) => 2-MLCL(15:0/0:0/18:0/24:1(9Z)); enzyme: Cardiolipin-specific deacylase 1, mitochondrial; found in 2 microbes, among them Saccharomyces cerevisiae, Schizosaccharomyces pombe; source RHEA
CL(15:0/15:1(9Z)/18:1(11Z)/18:1(11Z)) => 2-MLCL(18:1(11Z)/18:1(11Z)/15:0/0:0); enzyme: Cardiolipin-specific deacylase 1, mitochondrial; found in 2 microbes, among them Saccharomyces cerevisiae, Schizosaccharomyces pombe; source RHEA
CL(15:0/15:1(9Z)/18:1(11Z)/18:1(9Z)) => 2-MLCL(18:1(11Z)/18:1(9Z)/15:0/0:0); enzyme: Cardiolipin-specific deacylase 1, mitochondrial; found in 2 microbes, among them Saccharomyces cerevisiae, Schizosaccharomyces pombe; source RHEA
CL(15:0/15:1(9Z)/18:1(11Z)/20:0) => 2-MLCL(15:0/0:0/18:1(11Z)/20:0); enzyme: Cardiolipin-specific deacylase 1, mitochondrial; found in 2 microbes, among them Saccharomyces cerevisiae, Schizosaccharomyces pombe; source RHEA
CL(15:0/15:1(9Z)/18:1(11Z)/20:1(11Z)) => 2-MLCL(15:0/0:0/18:1(11Z)/20:1(11Z)); enzyme: Cardiolipin-specific deacylase 1, mitochondrial; found in 2 microbes, among them Saccharomyces cerevisiae, Schizosaccharomyces pombe; source RHEA
CL(15:0/15:1(9Z)/18:1(11Z)/20:1(13Z)) => 2-MLCL(15:0/0:0/18:1(11Z)/20:1(13Z)); enzyme: Cardiolipin-specific deacylase 1, mitochondrial; found in 2 microbes, among them Saccharomyces cerevisiae, Schizosaccharomyces pombe; source RHEA
CL(15:0/15:1(9Z)/18:1(11Z)/22:0) => 2-MLCL(15:0/0:0/18:1(11Z)/22:0); enzyme: Cardiolipin-specific deacylase 1, mitochondrial; found in 2 microbes, among them Saccharomyces cerevisiae, Schizosaccharomyces pombe; source RHEA
CL(15:0/15:1(9Z)/18:1(11Z)/22:1(11Z)) => 2-MLCL(15:0/0:0/18:1(11Z)/22:1(11Z)); enzyme: Cardiolipin-specific deacylase 1, mitochondrial; found in 2 microbes, among them Saccharomyces cerevisiae, Schizosaccharomyces pombe; source RHEA
CL(15:0/15:1(9Z)/18:1(11Z)/22:1(9Z)) => 2-MLCL(15:0/0:0/18:1(11Z)/22:1(9Z)); enzyme: Cardiolipin-specific deacylase 1, mitochondrial; found in 2 microbes, among them Saccharomyces cerevisiae, Schizosaccharomyces pombe; source RHEA
CL(15:0/15:1(9Z)/18:1(11Z)/24:0) => 2-MLCL(15:0/0:0/18:1(11Z)/24:0); enzyme: Cardiolipin-specific deacylase 1, mitochondrial; found in 2 microbes, among them Saccharomyces cerevisiae, Schizosaccharomyces pombe; source RHEA
CL(15:0/15:1(9Z)/18:1(11Z)/24:1(11Z)) => 2-MLCL(15:0/0:0/18:1(11Z)/24:1(11Z)); enzyme: Cardiolipin-specific deacylase 1, mitochondrial; found in 2 microbes, among them Saccharomyces cerevisiae, Schizosaccharomyces pombe; source RHEA
CL(15:0/15:1(9Z)/18:1(11Z)/24:1(9Z)) => 2-MLCL(15:0/0:0/18:1(11Z)/24:1(9Z)); enzyme: Cardiolipin-specific deacylase 1, mitochondrial; found in 2 microbes, among them Saccharomyces cerevisiae, Schizosaccharomyces pombe; source RHEA
CL(15:0/15:1(9Z)/18:1(9Z)/18:1(11Z)) => 2-MLCL(18:1(9Z)/18:1(11Z)/15:0/0:0); enzyme: Cardiolipin-specific deacylase 1, mitochondrial; found in 2 microbes, among them Saccharomyces cerevisiae, Schizosaccharomyces pombe; source RHEA
CL(15:0/15:1(9Z)/18:1(9Z)/18:1(9Z)) => 2-MLCL(18:1(9Z)/18:1(9Z)/15:0/0:0); enzyme: Cardiolipin-specific deacylase 1, mitochondrial; found in 2 microbes, among them Saccharomyces cerevisiae, Schizosaccharomyces pombe; source RHEA
CL(15:0/15:1(9Z)/18:1(9Z)/20:0) => 2-MLCL(15:0/0:0/18:1(9Z)/20:0); enzyme: Cardiolipin-specific deacylase 1, mitochondrial; found in 2 microbes, among them Saccharomyces cerevisiae, Schizosaccharomyces pombe; source RHEA
CL(15:0/15:1(9Z)/18:1(9Z)/20:1(11Z)) => 2-MLCL(15:0/0:0/18:1(9Z)/20:1(11Z)); enzyme: Cardiolipin-specific deacylase 1, mitochondrial; found in 2 microbes, among them Saccharomyces cerevisiae, Schizosaccharomyces pombe; source RHEA
CL(15:0/15:1(9Z)/18:1(9Z)/20:1(13Z)) => 2-MLCL(15:0/0:0/18:1(9Z)/20:1(13Z)); enzyme: Cardiolipin-specific deacylase 1, mitochondrial; found in 2 microbes, among them Saccharomyces cerevisiae, Schizosaccharomyces pombe; source RHEA
CL(15:0/15:1(9Z)/18:1(9Z)/22:0) => 2-MLCL(15:0/0:0/18:1(9Z)/22:0); enzyme: Cardiolipin-specific deacylase 1, mitochondrial; found in 2 microbes, among them Saccharomyces cerevisiae, Schizosaccharomyces pombe; source RHEA
CL(15:0/15:1(9Z)/18:1(9Z)/22:1(11Z)) => 2-MLCL(15:0/0:0/18:1(9Z)/22:1(11Z)); enzyme: Cardiolipin-specific deacylase 1, mitochondrial; found in 2 microbes, among them Saccharomyces cerevisiae, Schizosaccharomyces pombe; source RHEA
CL(15:0/15:1(9Z)/18:1(9Z)/22:1(9Z)) => 2-MLCL(15:0/0:0/18:1(9Z)/22:1(9Z)); enzyme: Cardiolipin-specific deacylase 1, mitochondrial; found in 2 microbes, among them Saccharomyces cerevisiae, Schizosaccharomyces pombe; source RHEA
CL(15:0/15:1(9Z)/18:1(9Z)/24:0) => 2-MLCL(15:0/0:0/18:1(9Z)/24:0); enzyme: Cardiolipin-specific deacylase 1, mitochondrial; found in 2 microbes, among them Saccharomyces cerevisiae, Schizosaccharomyces pombe; source RHEA
CL(15:0/15:1(9Z)/18:1(9Z)/24:1(11Z)) => 2-MLCL(15:0/0:0/18:1(9Z)/24:1(11Z)); enzyme: Cardiolipin-specific deacylase 1, mitochondrial; found in 2 microbes, among them Saccharomyces cerevisiae, Schizosaccharomyces pombe; source RHEA
CL(15:0/15:1(9Z)/18:1(9Z)/24:1(9Z)) => 2-MLCL(15:0/0:0/18:1(9Z)/24:1(9Z)); enzyme: Cardiolipin-specific deacylase 1, mitochondrial; found in 2 microbes, among them Saccharomyces cerevisiae, Schizosaccharomyces pombe; source RHEA
CL(15:0/15:1(9Z)/20:0/20:0) => 2-MLCL(20:0/20:0/15:0/0:0); enzyme: Cardiolipin-specific deacylase 1, mitochondrial; found in 2 microbes, among them Saccharomyces cerevisiae, Schizosaccharomyces pombe; source RHEA
CL(15:0/15:1(9Z)/20:0/20:1(11Z)) => 2-MLCL(15:0/0:0/20:0/20:1(11Z)); enzyme: Cardiolipin-specific deacylase 1, mitochondrial; found in 2 microbes, among them Saccharomyces cerevisiae, Schizosaccharomyces pombe; source RHEA
CL(15:0/15:1(9Z)/20:0/20:1(13Z)) => 2-MLCL(15:0/0:0/20:0/20:1(13Z)); enzyme: Cardiolipin-specific deacylase 1, mitochondrial; found in 2 microbes, among them Saccharomyces cerevisiae, Schizosaccharomyces pombe; source RHEA
CL(15:0/15:1(9Z)/20:0/22:0) => 2-MLCL(15:0/0:0/20:0/22:0); enzyme: Cardiolipin-specific deacylase 1, mitochondrial; found in 2 microbes, among them Saccharomyces cerevisiae, Schizosaccharomyces pombe; source RHEA
CL(15:0/15:1(9Z)/20:0/22:1(11Z)) => 2-MLCL(15:0/0:0/20:0/22:1(11Z)); enzyme: Cardiolipin-specific deacylase 1, mitochondrial; found in 2 microbes, among them Saccharomyces cerevisiae, Schizosaccharomyces pombe; source RHEA
CL(15:0/15:1(9Z)/20:0/22:1(9Z)) => 2-MLCL(15:0/0:0/20:0/22:1(9Z)); enzyme: Cardiolipin-specific deacylase 1, mitochondrial; found in 2 microbes, among them Saccharomyces cerevisiae, Schizosaccharomyces pombe; source RHEA
CL(15:0/15:1(9Z)/20:1(11Z)/20:1(11Z)) => 2-MLCL(20:1(11Z)/20:1(11Z)/15:0/0:0); enzyme: Cardiolipin-specific deacylase 1, mitochondrial; found in 2 microbes, among them Saccharomyces cerevisiae, Schizosaccharomyces pombe; source RHEA
CL(15:0/15:1(9Z)/20:1(11Z)/20:1(13Z)) => 2-MLCL(20:1(11Z)/20:1(13Z)/15:0/0:0); enzyme: Cardiolipin-specific deacylase 1, mitochondrial; found in 2 microbes, among them Saccharomyces cerevisiae, Schizosaccharomyces pombe; source RHEA
CL(15:0/15:1(9Z)/20:1(11Z)/22:0) => 2-MLCL(15:0/0:0/20:1(11Z)/22:0); enzyme: Cardiolipin-specific deacylase 1, mitochondrial; found in 2 microbes, among them Saccharomyces cerevisiae, Schizosaccharomyces pombe; source RHEA
CL(15:0/15:1(9Z)/20:1(11Z)/22:1(11Z)) => 2-MLCL(15:0/0:0/20:1(11Z)/22:1(11Z)); enzyme: Cardiolipin-specific deacylase 1, mitochondrial; found in 2 microbes, among them Saccharomyces cerevisiae, Schizosaccharomyces pombe; source RHEA
CL(15:0/15:1(9Z)/20:1(11Z)/22:1(9Z)) => 2-MLCL(15:0/0:0/20:1(11Z)/22:1(9Z)); enzyme: Cardiolipin-specific deacylase 1, mitochondrial; found in 2 microbes, among them Saccharomyces cerevisiae, Schizosaccharomyces pombe; source RHEA
CL(15:0/15:1(9Z)/20:1(13Z)/20:1(11Z)) => 2-MLCL(20:1(13Z)/20:1(11Z)/15:0/0:0); enzyme: Cardiolipin-specific deacylase 1, mitochondrial; found in 2 microbes, among them Saccharomyces cerevisiae, Schizosaccharomyces pombe; source RHEA
CL(15:0/15:1(9Z)/20:1(13Z)/20:1(13Z)) => 2-MLCL(20:1(13Z)/20:1(13Z)/15:0/0:0); enzyme: Cardiolipin-specific deacylase 1, mitochondrial; found in 2 microbes, among them Saccharomyces cerevisiae, Schizosaccharomyces pombe; source RHEA
CL(15:0/15:1(9Z)/20:1(13Z)/22:0) => 2-MLCL(15:0/0:0/20:1(13Z)/22:0); enzyme: Cardiolipin-specific deacylase 1, mitochondrial; found in 2 microbes, among them Saccharomyces cerevisiae, Schizosaccharomyces pombe; source RHEA
CL(15:0/15:1(9Z)/20:1(13Z)/22:1(11Z)) => 2-MLCL(15:0/0:0/20:1(13Z)/22:1(11Z)); enzyme: Cardiolipin-specific deacylase 1, mitochondrial; found in 2 microbes, among them Saccharomyces cerevisiae, Schizosaccharomyces pombe; source RHEA
CL(15:0/15:1(9Z)/20:1(13Z)/22:1(9Z)) => 2-MLCL(15:0/0:0/20:1(13Z)/22:1(9Z)); enzyme: Cardiolipin-specific deacylase 1, mitochondrial; found in 2 microbes, among them Saccharomyces cerevisiae, Schizosaccharomyces pombe; source RHEA
CL(15:0/16:0/15:0/16:0) => 2-MLCL(15:0/0:0/15:0/16:0); enzyme: Cardiolipin-specific deacylase 1, mitochondrial; found in 2 microbes, among them Saccharomyces cerevisiae, Schizosaccharomyces pombe; source RHEA
CL(15:0/16:0/16:0/23:1(11Z)) => 2-MLCL(15:0/0:0/16:0/23:1(11Z)); enzyme: Cardiolipin-specific deacylase 1, mitochondrial; found in 2 microbes, among them Saccharomyces cerevisiae, Schizosaccharomyces pombe; source RHEA
CL(15:0/16:0/16:0/23:1(9Z)) => 2-MLCL(15:0/0:0/16:0/23:1(9Z)); enzyme: Cardiolipin-specific deacylase 1, mitochondrial; found in 2 microbes, among them Saccharomyces cerevisiae, Schizosaccharomyces pombe; source RHEA
CL(15:0/16:0/16:0/25:0) => 2-MLCL(15:0/0:0/16:0/25:0); enzyme: Cardiolipin-specific deacylase 1, mitochondrial; found in 2 microbes, among them Saccharomyces cerevisiae, Schizosaccharomyces pombe; source RHEA
CL(15:0/16:0/16:0/25:1(11Z)) => 2-MLCL(15:0/0:0/16:0/25:1(11Z)); enzyme: Cardiolipin-specific deacylase 1, mitochondrial; found in 2 microbes, among them Saccharomyces cerevisiae, Schizosaccharomyces pombe; source RHEA
CL(15:0/16:0/16:0/25:1(9Z)) => 2-MLCL(15:0/0:0/16:0/25:1(9Z)); enzyme: Cardiolipin-specific deacylase 1, mitochondrial; found in 2 microbes, among them Saccharomyces cerevisiae, Schizosaccharomyces pombe; source RHEA
CL(15:0/16:0/16:1(11Z)/23:1(11Z)) => 2-MLCL(15:0/0:0/16:1(11Z)/23:1(11Z)); enzyme: Cardiolipin-specific deacylase 1, mitochondrial; found in 2 microbes, among them Saccharomyces cerevisiae, Schizosaccharomyces pombe; source RHEA
CL(15:0/16:0/16:1(11Z)/23:1(9Z)) => 2-MLCL(15:0/0:0/16:1(11Z)/23:1(9Z)); enzyme: Cardiolipin-specific deacylase 1, mitochondrial; found in 2 microbes, among them Saccharomyces cerevisiae, Schizosaccharomyces pombe; source RHEA
CL(15:0/16:0/16:1(11Z)/25:0) => 2-MLCL(15:0/0:0/16:1(11Z)/25:0); enzyme: Cardiolipin-specific deacylase 1, mitochondrial; found in 2 microbes, among them Saccharomyces cerevisiae, Schizosaccharomyces pombe; source RHEA
CL(15:0/16:0/16:1(11Z)/25:1(11Z)) => 2-MLCL(15:0/0:0/16:1(11Z)/25:1(11Z)); enzyme: Cardiolipin-specific deacylase 1, mitochondrial; found in 2 microbes, among them Saccharomyces cerevisiae, Schizosaccharomyces pombe; source RHEA
CL(15:0/16:0/16:1(11Z)/25:1(9Z)) => 2-MLCL(15:0/0:0/16:1(11Z)/25:1(9Z)); enzyme: Cardiolipin-specific deacylase 1, mitochondrial; found in 2 microbes, among them Saccharomyces cerevisiae, Schizosaccharomyces pombe; source RHEA
CL(15:0/16:0/16:1(9Z)/23:1(11Z)) => 2-MLCL(15:0/0:0/16:1(9Z)/23:1(11Z)); enzyme: Cardiolipin-specific deacylase 1, mitochondrial; found in 2 microbes, among them Saccharomyces cerevisiae, Schizosaccharomyces pombe; source RHEA
CL(15:0/16:0/16:1(9Z)/23:1(9Z)) => 2-MLCL(15:0/0:0/16:1(9Z)/23:1(9Z)); enzyme: Cardiolipin-specific deacylase 1, mitochondrial; found in 2 microbes, among them Saccharomyces cerevisiae, Schizosaccharomyces pombe; source RHEA
CL(15:0/16:0/16:1(9Z)/25:0) => 2-MLCL(15:0/0:0/16:1(9Z)/25:0); enzyme: Cardiolipin-specific deacylase 1, mitochondrial; found in 2 microbes, among them Saccharomyces cerevisiae, Schizosaccharomyces pombe; source RHEA
CL(15:0/16:0/16:1(9Z)/25:1(11Z)) => 2-MLCL(15:0/0:0/16:1(9Z)/25:1(11Z)); enzyme: Cardiolipin-specific deacylase 1, mitochondrial; found in 2 microbes, among them Saccharomyces cerevisiae, Schizosaccharomyces pombe; source RHEA
CL(15:0/16:0/16:1(9Z)/25:1(9Z)) => 2-MLCL(15:0/0:0/16:1(9Z)/25:1(9Z)); enzyme: Cardiolipin-specific deacylase 1, mitochondrial; found in 2 microbes, among them Saccharomyces cerevisiae, Schizosaccharomyces pombe; source RHEA
CL(15:0/16:0/18:0/23:1(11Z)) => 2-MLCL(18:0/23:1(11Z)/15:0/0:0); enzyme: Cardiolipin-specific deacylase 1, mitochondrial; found in 2 microbes, among them Saccharomyces cerevisiae, Schizosaccharomyces pombe; source RHEA
CL(15:0/16:0/18:0/23:1(9Z)) => 2-MLCL(18:0/23:1(9Z)/15:0/0:0); enzyme: Cardiolipin-specific deacylase 1, mitochondrial; found in 2 microbes, among them Saccharomyces cerevisiae, Schizosaccharomyces pombe; source RHEA
CL(15:0/16:0/18:1(11Z)/23:1(11Z)) => 2-MLCL(18:1(11Z)/23:1(11Z)/15:0/0:0); enzyme: Cardiolipin-specific deacylase 1, mitochondrial; found in 2 microbes, among them Saccharomyces cerevisiae, Schizosaccharomyces pombe; source RHEA
CL(15:0/16:0/18:1(11Z)/23:1(9Z)) => 2-MLCL(18:1(11Z)/23:1(9Z)/15:0/0:0); enzyme: Cardiolipin-specific deacylase 1, mitochondrial; found in 2 microbes, among them Saccharomyces cerevisiae, Schizosaccharomyces pombe; source RHEA
CL(15:0/16:0/18:1(9Z)/23:1(11Z)) => 2-MLCL(18:1(9Z)/23:1(11Z)/15:0/0:0); enzyme: Cardiolipin-specific deacylase 1, mitochondrial; found in 2 microbes, among them Saccharomyces cerevisiae, Schizosaccharomyces pombe; source RHEA
CL(15:0/16:0/18:1(9Z)/23:1(9Z)) => 2-MLCL(18:1(9Z)/23:1(9Z)/15:0/0:0); enzyme: Cardiolipin-specific deacylase 1, mitochondrial; found in 2 microbes, among them Saccharomyces cerevisiae, Schizosaccharomyces pombe; source RHEA
CL(15:0/16:1(11Z)/15:0/16:1(11Z)) => 2-MLCL(15:0/0:0/15:0/16:1(11Z)); enzyme: Cardiolipin-specific deacylase 1, mitochondrial; found in 2 microbes, among them Saccharomyces cerevisiae, Schizosaccharomyces pombe; source RHEA
CL(15:0/16:1(11Z)/15:0/16:1(9Z)) => 2-MLCL(15:0/16:1(11Z)/15:0/0:0); enzyme: Cardiolipin-specific deacylase 1, mitochondrial; found in 2 microbes, among them Saccharomyces cerevisiae, Schizosaccharomyces pombe; source RHEA
CL(15:0/16:1(11Z)/16:1(11Z)/23:1(11Z)) => 2-MLCL(15:0/0:0/16:1(11Z)/23:1(11Z)); enzyme: Cardiolipin-specific deacylase 1, mitochondrial; found in 2 microbes, among them Saccharomyces cerevisiae, Schizosaccharomyces pombe; source RHEA
CL(15:0/16:1(11Z)/16:1(11Z)/23:1(9Z)) => 2-MLCL(15:0/0:0/16:1(11Z)/23:1(9Z)); enzyme: Cardiolipin-specific deacylase 1, mitochondrial; found in 2 microbes, among them Saccharomyces cerevisiae, Schizosaccharomyces pombe; source RHEA
CL(15:0/16:1(11Z)/16:1(11Z)/25:0) => 2-MLCL(15:0/0:0/16:1(11Z)/25:0); enzyme: Cardiolipin-specific deacylase 1, mitochondrial; found in 2 microbes, among them Saccharomyces cerevisiae, Schizosaccharomyces pombe; source RHEA
CL(15:0/16:1(11Z)/16:1(11Z)/25:1(11Z)) => 2-MLCL(15:0/0:0/16:1(11Z)/25:1(11Z)); enzyme: Cardiolipin-specific deacylase 1, mitochondrial; found in 2 microbes, among them Saccharomyces cerevisiae, Schizosaccharomyces pombe; source RHEA
CL(15:0/16:1(11Z)/16:1(11Z)/25:1(9Z)) => 2-MLCL(15:0/0:0/16:1(11Z)/25:1(9Z)); enzyme: Cardiolipin-specific deacylase 1, mitochondrial; found in 2 microbes, among them Saccharomyces cerevisiae, Schizosaccharomyces pombe; source RHEA
CL(15:0/16:1(11Z)/16:1(9Z)/23:1(11Z)) => 2-MLCL(15:0/0:0/16:1(9Z)/23:1(11Z)); enzyme: Cardiolipin-specific deacylase 1, mitochondrial; found in 2 microbes, among them Saccharomyces cerevisiae, Schizosaccharomyces pombe; source RHEA
CL(15:0/16:1(11Z)/16:1(9Z)/23:1(9Z)) => 2-MLCL(15:0/0:0/16:1(9Z)/23:1(9Z)); enzyme: Cardiolipin-specific deacylase 1, mitochondrial; found in 2 microbes, among them Saccharomyces cerevisiae, Schizosaccharomyces pombe; source RHEA
CL(15:0/16:1(11Z)/16:1(9Z)/25:0) => 2-MLCL(15:0/0:0/16:1(9Z)/25:0); enzyme: Cardiolipin-specific deacylase 1, mitochondrial; found in 2 microbes, among them Saccharomyces cerevisiae, Schizosaccharomyces pombe; source RHEA
CL(15:0/16:1(11Z)/16:1(9Z)/25:1(11Z)) => 2-MLCL(15:0/0:0/16:1(9Z)/25:1(11Z)); enzyme: Cardiolipin-specific deacylase 1, mitochondrial; found in 2 microbes, among them Saccharomyces cerevisiae, Schizosaccharomyces pombe; source RHEA
CL(15:0/16:1(11Z)/16:1(9Z)/25:1(9Z)) => 2-MLCL(15:0/0:0/16:1(9Z)/25:1(9Z)); enzyme: Cardiolipin-specific deacylase 1, mitochondrial; found in 2 microbes, among them Saccharomyces cerevisiae, Schizosaccharomyces pombe; source RHEA
CL(15:0/16:1(11Z)/18:0/23:1(11Z)) => 2-MLCL(18:0/23:1(11Z)/15:0/0:0); enzyme: Cardiolipin-specific deacylase 1, mitochondrial; found in 2 microbes, among them Saccharomyces cerevisiae, Schizosaccharomyces pombe; source RHEA
CL(15:0/16:1(11Z)/18:0/23:1(9Z)) => 2-MLCL(18:0/23:1(9Z)/15:0/0:0); enzyme: Cardiolipin-specific deacylase 1, mitochondrial; found in 2 microbes, among them Saccharomyces cerevisiae, Schizosaccharomyces pombe; source RHEA
CL(15:0/16:1(11Z)/18:1(11Z)/23:1(11Z)) => 2-MLCL(18:1(11Z)/23:1(11Z)/15:0/0:0); enzyme: Cardiolipin-specific deacylase 1, mitochondrial; found in 2 microbes, among them Saccharomyces cerevisiae, Schizosaccharomyces pombe; source RHEA
CL(15:0/16:1(11Z)/18:1(11Z)/23:1(9Z)) => 2-MLCL(18:1(11Z)/23:1(9Z)/15:0/0:0); enzyme: Cardiolipin-specific deacylase 1, mitochondrial; found in 2 microbes, among them Saccharomyces cerevisiae, Schizosaccharomyces pombe; source RHEA
CL(15:0/16:1(11Z)/18:1(9Z)/23:1(11Z)) => 2-MLCL(18:1(9Z)/23:1(11Z)/15:0/0:0); enzyme: Cardiolipin-specific deacylase 1, mitochondrial; found in 2 microbes, among them Saccharomyces cerevisiae, Schizosaccharomyces pombe; source RHEA
CL(15:0/16:1(11Z)/18:1(9Z)/23:1(9Z)) => 2-MLCL(18:1(9Z)/23:1(9Z)/15:0/0:0); enzyme: Cardiolipin-specific deacylase 1, mitochondrial; found in 2 microbes, among them Saccharomyces cerevisiae, Schizosaccharomyces pombe; source RHEA

Reaction type: Deacylation